Pathway figure: Negative regulators of the RIG-I-like receptor signaling pathway
Paper: Negative regulators of the RIG-I-like receptor signaling pathway. Kendra M. Quicke, et al. Eur J Immunol. ;47(4):615-628. PMC5554756, F1
Automatic matches of the figure's words to Homo sapiens gene names (unchecked): TRIM25, TRIM65, USP15, MAVS, TBK1, TRAF6, TRAF3, IRF3
Automatic matches of the figure's words to Mus musculus gene names (unchecked): Trim25, Trim65, Usp15, Mavs, Tbk1, Traf6, Traf3, Ifna

Caption: RIG-I and MDA5 bind distinct moieties on non-self RNAs, which triggers post-translational modifications, oligomerization (not depicted in this schematic), and translocation to mitochondria and mitochondrial-associated membranes (not depicted). Here, activated RIG-I and MDA5 interact with MAVS through CARD-CARD interactions. This triggers the formation of a signaling synapse that includes the recruitment of adaptor proteins (e.g., TRAF3, TRAF6), kinases (e.g., TBK-1, IKK-α, β, ε), and transcription factors (e.g., IRF-3, NF-κB). This results in the formation of the IFN-β enhanceosome complex that promotes IFN-β, pro-inflammatory cytokine, and antiviral effector gene transcription.
